Melatonin potentiates glycine currents through a PLC/PKC signalling pathway in rat retinal ganglion cells
Melatonin potentiates glycine currents through a PLC/PKC signalling pathway in rat retinal ganglion cells. Wen-Jie Zhao, et al. J Physiol. 2010 Jul 15;588(Pt 14):2605-2619. PMC2916991, F8

By challenging PTX-sensitive Gi/o-coupled MT2 receptors on rat RGCs, melatonin potentiates glycine currents via a distinct intracellular PC-PLC/PKC pathway. Mel: melatonin; GlyR: glycine receptor; PC-PLC: phosphatidylcholine-specific phospholipase C; PC: phosphatidylcholine; DAG: diacylglycerol; PKC: protein kinase C; ℗, phosphorylation.

Text mining of the figure suggests these Homo sapiens genes: PRKCE, PRKCH, PRKD3, PRKCI, PRKCZ, PRKCA, PRKCG, PRKCD, PRKCQ, PC, RAB8A, PRKCB
